MNXR120195: reaction in the MetaNetX namespace

Reaction: Tetradecyl acetate (MNXM100228) + CoA (MNXM727276) = acetyl-CoA (MNXM1104266) + tetradecan-1-ol (MNXM33011)
Mass and charge balanced.
EC numbers: 2.3.1

The same reaction in each source database:
- MetaCyc RXN-16563: tetradecan-1-ol + acetyl-CoA => tetradecan-1-yl acetate + coenzyme A
- ModelSEED rxn41989: Acetyl-CoA + 1-tetradecanol = CoA + tetradecan-1-yl acetate
